Organism: Erwinia amylovora ATCC 49946
Source: RegPrecise 3
Regulator type: RNA regulatory element
Size: 5 genes in 1 operons
Method: comparative genomics reconstruction; positions are relative to the first gene's start codon

Regulated operons:
- moaA-moaB-moaC-moaD-moaE. Element: TCGGCATACCGCACT... at -124 (score 73.8). Genes: moaA (EAM_1218): Molybdenum cofactor biosynthesis protein MoaA; moaB (EAM_1219): Molybdenum cofactor biosynthesis protein MoaB; moaC (EAM_1220): Molybdenum cofactor biosynthesis protein MoaC; moaD (EAM_1221): Molybdopterin synthase small subunit; moaE (EAM_1222): Molybdopterin synthase catalytic subunit.

Regulon: MOCO_RNA_motif regulon
Biological process: Molybdopterin biosynthesis
Effector: Molybdenum
Regulator family: RF01055
Regulog: MOCO_RNA_motif - Enterobacteriales
